Category: PTEN
Organism: Homo sapiens
Source: Phosphatome, family

Members (8):
- DNAJC6, GAK, PTEN, TNS1, TNS2, TNS3, TPTE, TPTE2